Organism: Homo sapiens
Source: OmniPath curated transcription factor targets

Targets, with the resources that list them (3):
- SRA1 (steroid receptor RNA activator 1): KEGG
- SOX9 (SRY-box transcription factor 9): KEGG
- CEBPB (CCAAT enhancer binding protein beta): KEGG

Transcription factor: MIF (macrophage migration inhibitory factor)
